Pathway: L-leucine biosynthesis
Organism: Campylobacter jejuni subsp. jejuni serotype O:6 (strain 81116 / NCTC 11828)

Class: Amino-acid biosynthesis

Sub-pathway: L-leucine from 3-methyl-2-oxobutanoate
Step 1 of 4: 2-isopropylmalate synthase, gene leuA (C8J_1625), UniProt A8FP35, EC 2.3.3.13
  3-methyl-2-oxobutanoate + acetyl-CoA + H2O = (2S)-2-isopropylmalate + CoA + H(+) [RHEA:21524]
  Cofactors: Mn(2+)
  Location: Cytoplasm
  Evidence for the pathway: by sequence model
Step 2 of 4: 3-isopropylmalate dehydratase large subunit, gene leuC (C8J_1623), UniProt A8FP33, EC 4.2.1.33
  (2R,3S)-3-isopropylmalate = (2S)-2-isopropylmalate [RHEA:32287]
  Cofactors: [4Fe-4S] cluster
  Evidence for the pathway: by sequence model
Step 2 of 4: 3-isopropylmalate dehydratase small subunit, gene leuD (C8J_1622), UniProt A8FP32, EC 4.2.1.33
  (2R,3S)-3-isopropylmalate = (2S)-2-isopropylmalate [RHEA:32287]
  Function: Catalyzes the isomerization between 2-isopropylmalate and 3-isopropylmalate, via the formation of 2-isopropylmaleate.
  Evidence for the pathway: by sequence model
